# stigmatellin polyketide synthase StiG
KEGG ortholog K16411
Symbol: stiG

Pathways
  Type I polyketide structures (map01052)

Functional classification
  KEGG Orthology (KO) > Brite Hierarchies > Protein families: metabolism > Polyketide biosynthesis proteins
  Polyketide biosynthesis proteins > Polyketide synthase (PKS) > Modular type I PKS > cis-AT PKS > Stigmatellin PKS

References
  Gaitatzis N et al. The biosynthesis of the aromatic myxobacterial electron transport inhibitor stigmatellin is directed by a novel type of modular polyketide synthase. J Biol Chem 277:13082-90 (2002) PMID:11809757
